Pathway figure: Epidemiology and biology of early onset colorectal cancer
Paper: Epidemiology and biology of early onset colorectal cancer. Anand Venugopal, et al. EXCLI J. 2022;21:162-182. PMC8859644, F1

Caption: Possible epidemiological scenarios accounting for the observed increased incidence of early onset colorectal cancer. (A) An environmental exposure occurs in the total population, but an increase in colorectal cancer is not seen in patients that are screened, with an apparent increase in patients solely because that group is not screened. This scenario might imply genetic and epigenetic factors and pathways are like those observed in later onset colorectal cancer. (B) An environmental exposure occurs, but the exposure selectively affects younger populations over older populations (through accelerated pathogenesis), providing a true increase in colorectal cancer in that population without affecting older populations. This pathway might imply genetic and epigenetic factors and pathways that are distinct from those observed in later onset colorectal cancer. This scenario also implies that tumor initiation and possibly tumor progression are accelerated over the typical progression timeframes observed for later onset colorectal cancer.
